# NadQ regulon

Organism: Rhodopseudomonas palustris CGA009
Source: RegPrecise 3
Regulator type: Transcription factor
Regulation mode: repressor
Size: 3 genes in 1 operons
Method: comparative genomics reconstruction; positions are relative to the first gene's start codon

Regulated operons:
- nadA-nadB-nadC. Sites: TTATGCTCTGAATGAGGATAA at -186 (score 5.9); ATATGCTCAAACTGAGTATAT at -48 (score 6.3). Genes: nadA (RPA1055): Quinolinate synthetase (EC 4.1.99.-); nadB (RPA1054): L-aspartate oxidase (EC 1.4.3.16); nadC (RPA1053): Quinolinate phosphoribosyltransferase [decarboxylating] (EC 2.4.2.19).

Biological process: NAD biosynthesis
Regulator family: NadQ
Regulator locus tag: RPA1063
Regulog: NadQ - Rhizobiales
